Reaction: H2O + cis-2-Methylstyrene 7,8-oxide <-> (1,2-Dihydroxypropyl) benzene (SABIO-RK)

Homo sapiens: soluble epoxide hydrolase (EC 3.3.2.10). Source: Human liver cytosolic epoxide hydrolases (PMID 3169021).
  - H2O + cis-2-Methylstyrene 7,8-oxide => (1,2-Dihydroxypropyl) benzene; tissue liver; rate law Michaelis-Menten; Vmax 9e-08 mol s^-1 g^-1, Km(cis-2-Methylstyrene 7,8-oxide) 0.000319 M
  - cis-2-Methylstyrene 7,8-oxide + H2O => (1,2-Dihydroxypropyl) benzene; tissue liver; rate law Michaelis-Menten; Km(cis-2-Methylstyrene 7,8-oxide) 5.5e-05 M, Vmax 1.107e-08 mol s^-1 g^-1